L-lysine biosynthesis via DAP pathway in Staphylococcus aureus (strain USA300)

Class: Amino-acid biosynthesis

Sub-pathway: (S)-tetrahydrodipicolinate from L-aspartate
Step 3 of 4: 4-hydroxy-tetrahydrodipicolinate synthase, gene dapA (SAUSA300_1288), UniProt Q2FH43, EC 4.3.3.7
  L-aspartate 4-semialdehyde + pyruvate = (2S,4S)-4-hydroxy-2,3,4,5-tetrahydrodipicolinate + H2O + H(+) [RHEA:34171]
  Location: Cytoplasm
  Function: Catalyzes the condensation of (S)-aspartate-beta-semialdehyde [(S)-ASA] and pyruvate to 4-hydroxy-tetrahydrodipicolinate (HTPA).
  Evidence for the pathway: by sequence model
Step 4 of 4: 4-hydroxy-tetrahydrodipicolinate reductase, gene dapB (SAUSA300_1289), UniProt Q2FH42, EC 1.17.1.8
  (S)-2,3,4,5-tetrahydrodipicolinate + NAD(+) + H2O = (2S,4S)-4-hydroxy-2,3,4,5-tetrahydrodipicolinate + NADH + H(+) [RHEA:35323]
  (S)-2,3,4,5-tetrahydrodipicolinate + NADP(+) + H2O = (2S,4S)-4-hydroxy-2,3,4,5-tetrahydrodipicolinate + NADPH + H(+) [RHEA:35331]
  Location: Cytoplasm
  Function: Catalyzes the conversion of 4-hydroxy-tetrahydrodipicolinate (HTPA) to tetrahydrodipicolinate.
  Evidence for the pathway: by sequence model

Sub-pathway: LL-2,6-diaminopimelate from (S)-tetrahydrodipicolinate (acetylase route)
Step 1 of 3: 2,3,4,5-tetrahydropyridine-2,6-dicarboxylate N-acetyltransferase, gene dapH (SAUSA300_1290), UniProt Q2FH41, EC 2.3.1.89
  (S)-2,3,4,5-tetrahydrodipicolinate + acetyl-CoA + H2O = L-2-acetamido-6-oxoheptanedioate + CoA [RHEA:13085]
  Evidence for the pathway: by sequence model
